Pathway: pentose phosphate pathway
Organism: Streptococcus pneumoniae (strain Hungary19A-6)

Class: Carbohydrate degradation

Sub-pathway: D-ribose 5-phosphate from D-ribulose 5-phosphate (non-oxidative stage)
Step 1 of 1: Ribose-5-phosphate isomerase A, gene rpiA (SPH_0926), UniProt B1IAZ7, EC 5.3.1.6
  aldehydo-D-ribose 5-phosphate = D-ribulose 5-phosphate [RHEA:14657]
  Function: Catalyzes the reversible conversion of ribose-5-phosphate to ribulose 5-phosphate.
  Evidence for the pathway: by sequence model
